Plant Hormone Biosynthesis

ModelSEED biochemistry holds 291 reactions in this class.

Broader classes: Hormone Biosynthesis

Narrower classes: Abscisic Acid Biosynthesis; Auxin Biosynthesis; Brassinosteroid Biosynthesis; Cytokinin Biosynthesis; Ethylene Biosynthesis; Gibberellin and Gibberellin Precursor Biosynthesis; Jasmonate Biosynthesis

Pathways whose reactions all fall in this class (43):
- 5-deoxystrigol biosynthesis (5 reactions)
- abscisic acid biosynthesis (5 reactions)
- abscisic acid biosynthesis shunt (6 reactions)
- brassinosteroid biosynthesis I (44 reactions)
- brassinosteroid biosynthesis II (41 reactions)
- Calvin-Benson-Bassham cycle (13 reactions)
- cis-zeatin biosynthesis (9 reactions)
- cytokinin-O-glucosides biosynthesis (8 reactions)
- cytokinins 7-N-glucoside biosynthesis (14 reactions)
- cytokinins 9-N-glucoside biosynthesis (12 reactions)
- ent -kaurene biosynthesis II (2 reactions)
- ent-kaurene biosynthesis I (2 reactions)
- ethylene biosynthesis I (plants) (3 reactions)
- ethylene biosynthesis II (microbes) (6 reactions)
- ethylene biosynthesis III (microbes) (8 reactions)
- ethylene biosynthesis V (engineered) (27 reactions)
- GA12 biosynthesis (12 reactions)
- Gibberellin biosynthesis (48 reactions)
- gibberellin biosynthesis I (non C-3, non C-13 hydroxylation) (5 reactions)
- gibberellin biosynthesis II (early C-3 hydroxylation) (6 reactions)
- gibberellin biosynthesis III (early C-13 hydroxylation) (7 reactions)
- gibberellin biosynthesis IV (Gibberella fujikuroi) (27 reactions)
- gibberellin biosynthesis V (3 reactions)
- indole-3-acetate biosynthesis I (3 reactions)
- indole-3-acetate biosynthesis II (16 reactions)
- indole-3-acetate biosynthesis III (bacteria) (2 reactions)
- indole-3-acetate biosynthesis IV (bacteria) (2 reactions)
- indole-3-acetate biosynthesis V (bacteria and fungi) (1 reactions)
- indole-3-acetate biosynthesis VI (bacteria) (3 reactions)
- jasmonic acid biosynthesis (19 reactions)
- jasmonoyl-amino acid conjugates biosynthesis I (7 reactions)
- jasmonoyl-amino acid conjugates biosynthesis II (6 reactions)
- lupinate biosynthesis (1 reactions)
- methyl indole-3-acetate interconversion (2 reactions)
- neoxanthin biosynthesis (2 reactions)
- oxygenic photosynthesis (19 reactions)
- pentose phosphate pathway (partial) (3 reactions)
- photosynthesis light reactions (6 reactions)
- S-adenosyl-L-methionine biosynthesis (1 reactions)
- superpathway of gibberellin biosynthesis (35 reactions)
- superpathway of gibberellin GA12 biosynthesis (14 reactions)
- superpathway of jasmonoyl-amino acid conjugates biosynthesis (8 reactions)
- trans-zeatin biosynthesis (15 reactions)